# antitoxin MazE5
KEGG ortholog K26985
Symbol: mazE5

Functional classification
KEGG Orthology (KO) > Brite Hierarchies > Protein families: signaling and cellular processes > Prokaryotic defense system
Prokaryotic defense system > Toxin-antitoxin system (TA system) > Type II TA system > MazF-MazE

Genes in model organisms
Mycobacterium tuberculosis H37Rv: mazE5

References
Ramage HR et al. Comprehensive functional analysis of Mycobacterium tuberculosis toxin-antitoxin systems: implications for pathogenesis, stress responses, and evolution. PLoS Genet 5:e1000767 (2009) doi:10.1371/journal.pgen.1000767
